Diversity of bet‐hedging strategies in microbial communities—Recent cases and insights
Diversity of bet‐hedging strategies in microbial communities—Recent cases and insights. Luiza P. Morawska, et al. WIREs Mech Dis. 2022 Mar-Apr;14(2):e1544. PMC9286555, F2

Schematic representation of persister cell formation in Caulobacter crescentus. It has been proposed that antibiotic persistence in C. crescentus is promoted by HipA1 and HipA2 toxins, which are serine/threonine kinases that phosphorylate the aminoacyl‐tRNA synthetases GltX and TrpS, preventing synthesis of charged tRNAs (Huang et al., ). Phosphorylation of GltX/TrpS leads to translation arrest and activation of the amino acid starvation‐signaling pathway (SpoT). Activation of SpoT is also stochastically triggered by carbon or nitrogen starvation (indicated by the dashed arrow). Elevated levels of (p)ppGpp, a stringent response alarmone, contribute to translational arrest. Activation of SpoT and further transcriptional changes in the isogenic population of C. crescentus allow most cells to adapt to the starvation conditions, whereas only a fraction of the population becomes dormant (phenotypic heterogeneity). Dormant cells (blue cells) are not metabolically active and can survive high doses of antibiotics. The persister state is reversible; therefore, when the optimal conditions arrive, dormant cells can repopulate the environment (orange cells). The gradient red‐colored bar indicates starvation stress
